Equation: a 2-oxocarboxylate + L-asparagine = 2-oxosuccinamate + an L-alpha-amino acid
Left side:
- a 2-oxocarboxylate [2-oxo monocarboxylic acid anion]: CHEBI:35179; formula C2O3R, charge -1; SMILES [1*]C(=O)C(=O)[O-]
- L-asparagine [L-asparagine zwitterion]: CHEBI:58048; formula C4H8N2O3, charge 0; SMILES NC(=O)C[C@H]([NH3+])C(=O)[O-]
Right side:
- 2-oxosuccinamate: CHEBI:57735; formula C4H4NO4, charge -1; SMILES NC(=O)CC(=O)C(=O)[O-]
- an L-alpha-amino acid [L-α-amino acid zwitterion]: CHEBI:59869; formula C2H4NO2R, charge 0; SMILES *[C@H]([NH3+])C(=O)[O-]
Reaction SMILES (left to right): [1*]C(=O)C(=O)[O-].NC(=O)C[C@H]([NH3+])C(=O)[O-]>>NC(=O)CC(=O)C(=O)[O-].*[C@H]([NH3+])C(=O)[O-]
Status: approved, chemically balanced.
General form of 4 reaction(s):
- L-asparagine + 2-oxoglutarate = 2-oxosuccinamate + L-glutamate (RHEA:52528)
- L-asparagine + pyruvate = 2-oxosuccinamate + L-alanine (RHEA:68372)
- L-asparagine + glyoxylate = 2-oxosuccinamate + glycine (RHEA:68376)
- 3-hydroxypyruvate + L-asparagine = 2-oxosuccinamate + L-serine (RHEA:68380)

Enzymes curated in Swiss-Prot (1 proteins, 1 organisms):
- Streptococcus mutans serotype c (strain ATCC 700610 / UA159): aspB (Q8DTM1; experimental; PMID:22569339)

Literature: PMID:22569339

Enzyme classification: EC 2.6.1.14, asparagine--oxo-acid transaminase
Gene Ontology function: GO:0047297 L-asparagine:oxo-acid transaminase activity
Cross-references: MetaCyc 2.6.1.14-RXN; KEGG R01346
Rhea entry RHEA:19813.
